# phosphoglycerate mutase (2,3-diphosphoglycerate-dependent)
EC 5.4.2.11
Class: Isomerases > Intramolecular transferases > Phosphotransferases (phosphomutases)
Systematic name: D-phosphoglycerate 2,3-phosphomutase (2,3-diphosphoglycerate-dependent)
Also called: glycerate phosphomutase (diphosphoglycerate cofactor); 2,3-diphosphoglycerate dependent phosphoglycerate mutase; cofactor dependent phosphoglycerate mutase; phosphoglycerate phosphomutase (ambiguous); phosphoglyceromutase (ambiguous); monophosphoglycerate mutase (ambiguous); monophosphoglyceromutase (ambiguous); GriP mutase (ambiguous); PGA mutase (ambiguous); MPGM; PGAM; PGAM-d; PGM; dPGM

Reaction:
- 2-phospho-D-glycerate = 3-phospho-D-glycerate (overall reaction)
- (1a) [enzyme]-L-histidine + 2,3-bisphospho-D-glycerate = [enzyme]-Ntau-phospho-L-histidine + 2/3-phospho-D-glycerate
- (1b) [enzyme]-Ntau-phospho-L-histidine + 2-phospho-D-glycerate = [enzyme]-L-histidine + 2,3-bisphospho-D-glycerate
- (1c) [enzyme]-L-histidine + 2,3-bisphospho-D-glycerate = [enzyme]-Ntau-phospho-L-histidine + 3-phospho-D-glycerate
- (1d) [enzyme]-Ntau-phospho-L-histidine + 2/3-bisphospho-D-glycerate = [enzyme]-L-histidine + 2,3-bisphospho-D-glycerate

Reactions in KEGG:
- 2-Phospho-D-glycerate <=> 3-Phospho-D-glycerate (R01518)
- 2,3-Bisphospho-D-glycerate + Protein histidine <=> 3-Phospho-D-glycerate + Protein N(tau)-phospho-L-histidine (R01516)

Substrates:
- 2-phospho-D-glycerate; [enzyme]-L-histidine; 2,3-bisphospho-D-glycerate; [enzyme]-Ntau-phospho-L-histidine; 2/3-bisphospho-D-glycerate

Products:
- 3-phospho-D-glycerate; [enzyme]-Ntau-phospho-L-histidine; 2/3-phospho-D-glycerate; [enzyme]-L-histidine; 2,3-bisphospho-D-glycerate

Pathways:
- Glycolysis / Gluconeogenesis (map00010)
- Glycine, serine and threonine metabolism (map00260)
- Methane metabolism (map00680)
- Metabolic pathways (map01100)
- Biosynthesis of secondary metabolites (map01110)
- Microbial metabolism in diverse environments (map01120)

Comment:
- The enzymes from vertebrates, platyhelminths, mollusks, annelids, crustaceans, insects, algae, some fungi and some bacteria (particularly Gram-negative) require 2,3-bisphospho-D-glycerate as a cofactor. The enzyme is activated by 2,3-bisphospho-D-glycerate by transferring a phosphate to histidine (His10 in man and Escherichia coli, His8 in Saccharomyces cerevisiae). This phosphate can be transferred to the free OH of 2-phospho-D-glycerate, followed by transfer of the phosphate already on the phosphoglycerate back to the histidine. cf. EC 5.4.2.12 phosphoglycerate mutase. The enzyme has no requirement for metal ions. This enzyme also catalyse, slowly, the reactions of EC 5.4.2.4 bisphosphoglycerate mutase.

Orthologs:
- bisphosphoglycerate/phosphoglycerate mutase (BPGM, K01837): human BPGM
- 2,3-bisphosphoglycerate-dependent phosphoglycerate mutase (PGAM, gpmA, K01834): human PGAM4, PGAM1, PGAM2; budding yeast GPM2, GPM1, GPM3; Arabidopsis AT1G22170, PGM; E. coli gpmA
- 2,3-bisphosphoglycerate-dependent phosphoglycerate mutase (gpmB, K15634): Arabidopsis AT3G50520; E. coli ytjC

History:
- EC 5.4.2.11 created 1961 as EC 5.4.2.1 (EC 2.7.5.3 created 1961, incorporated 1984) transferred 2013 to EC 5.4.2.11, modified 2014

References:
- Grisolia S. Phosphoglyceric acid mutase. Methods Enzymol 5:236-242 (1962)
- Ray WJ Jr and Peck EJ Jr. Phosphomutases. In: Boyer PD (ed). The Enzymes. 3rd ed. Vol. 6. 1972. p. 407-477.
- Rose ZB. The enzymology of 2,3-bisphosphoglycerate. Adv Enzymol Relat Areas Mol Biol 51:211-53 (1980) PMID:6255773
- Rigden DJ et al. Sulphate ions observed in the 2.12 A structure of a new crystal form of S. cerevisiae phosphoglycerate mutase provide insights into understanding the catalytic mechanism. J Mol Biol 286:1507-17 (1999) PMID:10064712
- Bond CS et al. High resolution structure of the phosphohistidine-activated form of Escherichia coli cofactor-dependent phosphoglycerate mutase. J Biol Chem 276:3247-53 (2001) PMID:11038361
- Rigden DJ et al. Structure and mechanism of action of a cofactor-dependent phosphoglycerate mutase homolog from Bacillus stearothermophilus with broad specificity phosphatase activity. J Mol Biol 315:1129-43 (2002) PMID:11827481
- Rigden DJ et al. Structures of phosphate and trivanadate complexes of Bacillus stearothermophilus phosphatase PhoE: structural and functional analysis in the cofactor-dependent phosphoglycerate mutase superfamily. J Mol Biol 325:411-20 (2003) PMID:12498792
